Compound: Ferricytochrome cL
KEGG compound C18233
Also called: Oxidized cytochrome cL; Cytochrome cL

[Reactions]
Methanol + 2 Ferricytochrome cL <=> Formaldehyde + 2 Ferrocytochrome cL + 2 H+ (R01146, EC 1.1.2.10, 1.1.2.7)
Ethanol + 2 Ferricytochrome cL <=> Acetaldehyde + 2 Ferrocytochrome cL + 2 H+ (R09127, EC 1.1.2.7)
2-Chloroethanol + 2 Ferricytochrome cL <=> Chloroacetaldehyde + 2 Ferrocytochrome cL + 2 H+ (R09128, EC 1.1.2.7)
Primary alcohol + 2 Ferricytochrome cL <=> Aldehyde + 2 Ferrocytochrome cL + 2 H+ (R10713, EC 1.1.2.7)

[Comment]
Generic compound in reaction hierarchy
oxidized form of Cytochrome c-L

[Cross-references]
CAS: 93195-88-1
PubChem: 103061415
